Pathway: riboflavin biosynthesis
Organism: Campylobacter hominis (strain ATCC BAA-381 / DSM 21671 / CCUG 45161 / LMG 19568 / NCTC 13146 / CH001A)

Class: Cofactor biosynthesis

Sub-pathway: 5-amino-6-(D-ribitylamino)uracil from GTP
Step 1 of 4: GTP cyclohydrolase-2, gene ribA (CHAB381_1699), UniProt A7I3X0, EC 3.5.4.25
  GTP + 4 H2O = 2,5-diamino-6-hydroxy-4-(5-phosphoribosylamino)-pyrimidine + formate + 2 phosphate + 3 H(+) [RHEA:23704]
  Cofactors: Zn(2+)
  Function: Catalyzes the conversion of GTP to 2,5-diamino-6-ribosylamino-4(3H)-pyrimidinone 5'-phosphate (DARP), formate and pyrophosphate.
  Evidence for the pathway: by sequence model

Sub-pathway: riboflavin from 2-hydroxy-3-oxobutyl phosphate and 5-amino-6-(D-ribitylamino)uracil
Step 1 of 2: 6,7-dimethyl-8-ribityllumazine synthase, gene ribH (CHAB381_0029), UniProt A7HZG0, EC 2.5.1.78
  (2S)-2-hydroxy-3-oxobutyl phosphate + 5-amino-6-(D-ribitylamino)uracil = 6,7-dimethyl-8-(1-D-ribityl)lumazine + phosphate + 2 H2O + H(+) [RHEA:26152]
  Function: Catalyzes the formation of 6,7-dimethyl-8-ribityllumazine by condensation of 5-amino-6-(D-ribitylamino)uracil with 3,4-dihydroxy-2-butanone 4-phosphate. This is the penultimate step in the biosynthesis of riboflavin.
  Evidence for the pathway: by sequence model
